Caption: Effects of metals on the PLC signaling pathway at presynaptic terminal (green: activation/increase, red: inhibition/decrease). The PLC system consists of GPCRs coupled to Gq, which activate PLC, which activates DAG and IP3. IP3 increases intracellular calcium ([Ca2+]i) and activates DOC2 and synaptotagmin which leads to increased evoked release and readily releasable pool size. DAG activates PKC, which activates voltage-gated calcium channels. PKC phosphorylates Munc-18, which negatively regulates vesicle fusion and syntaxin. PKC activation leads to the increased spontaneous and evoked neurotransmitter release. The effects of metals on this pathway are shown in this figure where a green color indicates an activation/upregulation and a red color indicates an inhibition/downregulation.
Paper: Metal Toxicity at the Synapse: Presynaptic, Postsynaptic, and Long-Term Effects. Sanah Sadiq, et al. J Toxicol. 2012;2012:132671. PMC3263637, Figure 2
Pathway figure: Metals on the PLC signaling pathway at presynaptic terminal (green: activation/increase, red: inhibition/decrease)
